YJR142W (SGD:S000003903)
Organism: Saccharomyces cerevisiae S288C
Type: Gene Ontology causal activity model

Annotated activities:
- YJR142W has 8-oxo-dGDP phosphatase activity [direct assay: PMID 23834287]
- YJR142W has no recorded biological process [no data found: GO_REF:0000015]
Other statements:
- YJR142W has no recorded location [no data found: GO_REF:0000015]